# MET-overexpression to PI3K signaling pathway
KEGG network element N00249, Homo sapiens
Type: Variant

Definition:
MET* -> GAB1 -> PI3K -> PIP3 -> AKT -| BAD

Steps:
1) MET* activates GAB1.
2) GAB1 activates PI3K (PIK3CA, PIK3CB, PIK3CD).
3) PI3K leads to PIP3 (Phosphatidylinositol-3, 4, 5-trisphosphate).
4) PIP3 activates AKT (AKT1, AKT2, AKT3).
5) AKT inhibits BAD.

Variants:
* 4233v2 (MET*)  MET overexpression

Metabolites:
* Phosphatidylinositol-3,4,5-trisphosphate (C05981)

Genes:
* MET; MET proto-oncogene, receptor tyrosine kinase (GeneID 4233)
* GAB1; GRB2 associated binding protein 1 (GeneID 2549)
* PIK3CA; phosphatidylinositol-4,5-bisphosphate 3-kinase catalytic subunit alpha (GeneID 5290)
* PIK3CB; phosphatidylinositol-4,5-bisphosphate 3-kinase catalytic subunit beta (GeneID 5291)
* PIK3CD; phosphatidylinositol-4,5-bisphosphate 3-kinase catalytic subunit delta (GeneID 5293)
* AKT1; AKT serine/threonine kinase 1 (GeneID 207)
* AKT2; AKT serine/threonine kinase 2 (GeneID 208)
* AKT3; AKT serine/threonine kinase 3 (GeneID 10000)
* BAD; BCL2 associated agonist of cell death (GeneID 572)

Network maps:
* Hepatocellular carcinoma (nt06263)
* PI3K signaling (cancer) (nt06214)

Pathways:
* Hepatocellular carcinoma (hsa05225)

Diseases:
* Hepatocellular carcinoma (H00048)

References:
* Breuhahn K et al. Dysregulation of growth factor signaling in human hepatocellular carcinoma. Oncogene 25:3787-800 (2006) doi:10.1038/sj.onc.1209556
* Granito A et al. c-MET receptor tyrosine kinase as a molecular target in advanced hepatocellular carcinoma. J Hepatocell Carcinoma 2:29-38 (2015) doi:10.2147/JHC.S77038
* Villanueva A et al. Genomics and signaling pathways in hepatocellular carcinoma. Semin Liver Dis 27:55-76 (2007) doi:10.1055/s-2006-960171
* Wickramasinghe D and Kong-Beltran M. Met activation and receptor dimerization in cancer: a role for the Sema domain. Cell Cycle 4:683-5 (2005) doi:10.4161/cc.4.5.1688
* Gao CF and Vande Woude GF. HGF/SF-Met signaling in tumor progression. Cell Res 15:49-51 (2005) doi:10.1038/sj.cr.7290264
